# The Tight Adherence (Pilus) Biogenesis Apparatus (TABA) Family (TC 9.A.47)

Transporter Classification Database family. Class 9: Incompletely Characterized Transport Systems; subclass 9.A: Recognized transporters of unknown biochemical mechanism. 3 transport systems.

9.A.47.1.1  The tight adherence (pilus) biogenesis apparatus, TadCD-RcpABC. RcpA is a secretin (TC# 1.B.22) (Clock et al. 2008).
Example: Flp pilus biogenesis apparatus, TadCD-RcpABC of Aggregatibacter actinomycetemcomitans: TadC (OM) (288aas) (Q9S4A8) TadD (lipoprotein) (253aas) (Q9S4A7) RcpA (secretin) (460aas) (Q8GD00) RcpB (secretion apparatus) (167aas) (Q9X6J2) RcpC (secretion apparatus) (274aas) (Q8GD01) [Bacteria]
Substrates: protein polypeptide chain
Proteins: Q9S4A8 - TadC - Actinobacillus actinomycetemcomitans (Haemophilus actinomycetemcomitans) - 5 TMS; Q9S4A7 - TadD - Aggregatibacter actinomycetemcomitans (Actinobacillus actinomycetemcomitans); Q8GD00 - RcpA - Aggregatibacter actinomycetemcomitans (Actinobacillus actinomycetemcomitans); Q9X6J2 - RcpB - Aggregatibacter actinomycetemcomitans (Actinobacillus actinomycetemcomitans) - 1 TMS; Q8GD01 - RcpC - Aggregatibacter actinomycetemcomitans (Actinobacillus actinomycetemcomitans) - 1 TMS
PMIDs: 11029439, 11553455, 12717435
Pfam: PF00482

9.A.47.2.1  The TadABC putative protein secretion system. TadA: 469 aas, 0 TMSs TadB: 297aas, 5 TMSs TadC: 306 aas, 4-6 TMSs
Example: TadABC of Rhodopirellula baltica TadA (Q7UHP7) TadB (Q7UHP6) TadC (Q7UHP5) [Planctomycetes]
Substrates: protein polypeptide chain
Proteins: Q7UHP7 - Putative secretory protein - Rhodopirellula baltica (strain SH1); Q7UHP6 - Probable protein secretion system or pilus assembly related protein TadB - Rhodopirellula baltica (strain SH1) - 5 TMS; Q7UHP5 - Probable integral membrane protein - Rhodopirellula baltica (strain SH1) - 4 TMS

9.A.47.2.2  TadABC complex; the Flp pilus assembly complex, consisting of one ATPase component, TadA or CpaF, and two membrane components, TadB (218 aas and 3 - 5 TMSs) and TadC (200 aas and 2 N- and C-terminal TMSs) (Bottacini et al. 2017).
Example: TadABC of Bifidobacterium longum
Substrates: protein
Proteins: B3DUC3 - Flp pilus assembly protein ATPase component - Bifidobacterium longum (strain DJO10A); B3DUC2 - Flp pilus assembly protein - Bifidobacterium longum (strain DJO10A) - 3 TMS; B3DUC1 - Flp pilus assembly protein - Bifidobacterium longum (strain DJO10A) - 1 TMS